Pathway: protoheme biosynthesis
Organism: Opitutus terrae (strain DSM 11246 / JCM 15787 / PB90-1)

Class: Porphyrin-containing compound metabolism

Sub-pathway: protoheme from protoporphyrin-IX
Step 1 of 1: Ferrochelatase, gene hemH (Oter_2470), UniProt B1ZSW3, EC 4.98.1.1
  heme b + 2 H(+) = protoporphyrin IX + Fe(2+) [RHEA:22584]
  Location: Cytoplasm
  Evidence for the pathway: by sequence model
